phosphatidylcholine synthase
Rhea reaction RHEA:14597

Enzyme classification: EC 2.7.8.24, phosphatidylcholine synthase
Equation: a CDP-1,2-diacyl-sn-glycerol + choline = a 1,2-diacyl-sn-glycero-3-phosphocholine + CMP + H(+)
Left side:
- a CDP-1,2-diacyl-sn-glycerol [CDP-diacylglycerol(2−)]: CHEBI:58332; formula C14H17N3O15P2R2, charge -2; SMILES [1*]C(=O)OC[C@H](COP(=O)([O-])OP(=O)([O-])OC[C@H]1O[C@@H](n2ccc(N)nc2=O)[C@H](O)[C@@H]1O)OC([2*])=O
- choline: CHEBI:15354; formula C5H14NO, charge 1; SMILES C[N+](C)(C)CCO
Right side:
- a 1,2-diacyl-sn-glycero-3-phosphocholine [1,2-diacyl-sn-glycero-3-phosphocholine]: CHEBI:57643; formula C10H18NO8PR2, charge 0; SMILES [1*]C(=O)OC[C@H](COP(=O)([O-])OCC[N+](C)(C)C)OC([2*])=O
- CMP [cytidine 5'-monophosphate(2−)]: CHEBI:60377; formula C9H12N3O8P, charge -2; SMILES Nc1ccn([C@@H]2O[C@H](COP(=O)([O-])[O-])[C@@H](O)[C@H]2O)c(=O)n1
- H(+) [hydron]: CHEBI:15378; formula H, charge 1; SMILES [H+]
Reaction SMILES (left to right): [1*]C(=O)OC[C@H](COP(=O)([O-])OP(=O)([O-])OC[C@H]1O[C@@H](N2C=CC(N)=NC2=O)[C@H](O)[C@@H]1O)OC([2*])=O.C[N+](C)(C)CCO>>[1*]C(=O)OC[C@]([H])(COP(=O)([O-])OCC[N+](C)(C)C)OC([2*])=O.NC1=NC(=O)N([C@@H]2O[C@H](COP(=O)([O-])[O-])[C@@H](O)[C@H]2O)C=C1.[H+]
Status: approved, chemically balanced.
Gene Ontology function: GO:0050520 phosphatidylcholine synthase activity
Cross-references: MetaCyc 2.7.8.24-RXN; KEGG R05794

Enzymes curated in Swiss-Prot (10 proteins, 10 organisms):
- Agrobacterium fabrum (strain C58 / ATCC 33970) (Agrobacterium tumefaciens (strain C58)): pcs, Phosphatidylcholine synthase (A9CIM3; experimental; PMID:14663079, PMID:17010159, PMID:18978052)
- Borreliella burgdorferi (strain ATCC 35210 / DSM 4680 / CIP 102532 / B31) (Borrelia burgdorferi): pcs, Phosphatidylcholine synthase (O51265; experimental; PMID:14663079, PMID:14766917)
- Bradyrhizobium diazoefficiens (strain JCM 10833 / BCRC 13528 / IAM 13628 / NBRC 14792 / USDA 110): pcs, Phosphatidylcholine synthase (Q89LF9; experimental; PMID:14663079)
- Brucella melitensis biotype 1 (strain ATCC 23456 / CCUG 17765 / NCTC 10094 / 16M): pcs, Phosphatidylcholine synthase (D0B707; experimental; PMID:14663079)
- Legionella bozemanae (Fluoribacter bozemanae): pcsA, Phosphatidylcholine synthase (D5KX81; experimental; PMID:20338739)
- Legionella pneumophila subsp. pneumophila (strain Philadelphia 1 / ATCC 33152 / DSM 7513): pcsA, Phosphatidylcholine synthase (Q5ZV56; experimental; PMID:14663079, PMID:17979985)
- Mesorhizobium japonicum (strain LMG 29417 / CECT 9101 / MAFF 303099) (Mesorhizobium loti (strain MAFF 303099)): pcs, Phosphatidylcholine synthase (Q98MN3; experimental; PMID:14663079)
- Pseudomonas aeruginosa (strain ATCC 15692 / DSM 22644 / CIP 104116 / JCM 14847 / LMG 12228 / 1C / PRS 101 / PAO1): pcs, Phosphatidylcholine synthase (Q9HXE9; experimental; PMID:12169604, PMID:14663079)
- Rhizobium johnstonii (strain DSM 114642 / LMG 32736 / 3841) (Rhizobium leguminosarum bv. viciae): pcs, Phosphatidylcholine synthase (Q1MGQ9; experimental; PMID:14663079)
- Rhizobium meliloti (strain 1021) (Ensifer meliloti) (Sinorhizobium meliloti): pcs, Phosphatidylcholine synthase (Q9KJY8; experimental; PMID:10391951, PMID:10858449, PMID:14663079, PMID:22333179)

Literature: PMID:22333179, PMID:14766917, PMID:10858449, PMID:12169604, PMID:14663079, PMID:18978052, PMID:10391951
